Phenylalanine--tRNA ligase, mitochondrial (gene FARS2, UniProt O95363, HMDBP00275, locus 6p25.1); also called PheRS, Phenylalanine--tRNA ligase, Phenylalanyl-tRNA synthetase

Organism: Homo sapiens
Type: enzyme
EC: 6.1.1.20
Location: Mitochondrion matrix (Potential)
General function: Involved in nucleotide binding
Specific function: Catalyzes direct attachment of p-Tyr (Tyr) to tRNAPhe. Permits also, with a lower efficiency, the attachment of m-Tyr to tRNAPhe, thereby opening the way for delivery of the misacylated tRNA to the ribosome and incorporation of ROS-damaged amino acid into proteins.
Domains: tRNA-synt_2d (PF01409), FDX-ACB (PF03147)

Reactions
Adenosine triphosphate + Phenylalanine + tRNA(Phe) = Adenosine monophosphate + Pyrophosphate + L-Phenylalanyl-tRNA(Phe) (experimental data; R03660)

Associated metabolites
Adenosine monophosphate; L-Phenylalanine (PMID 17139284, 17016423, 16969782, 16338408); Pyrophosphate; Adenosine triphosphate; Phosphate

Pathways
Aminoacyl-tRNA biosynthesis (map00970)

Gene Ontology
Biological process: tRNA processing; phenylalanyl-tRNA aminoacylation
Cellular component: mitochondrial matrix
Component: cell part; intracellular part; cytoplasm
Function: ion binding; cation binding; metal ion binding; binding; nucleotide binding; catalytic activity; nucleoside binding; purine nucleoside binding; adenyl nucleotide binding; adenyl ribonucleotide binding; atp binding; magnesium ion binding; ligase activity; nucleic acid binding; rna binding; trna binding; phenylalanine-trna ligase activity; ligase activity, forming carbon-oxygen bonds; ligase activity, forming aminoacyl-trna and related compounds; aminoacyl-trna ligase activity
Molecular function: magnesium ion binding; ATP binding; tRNA binding; phenylalanine-tRNA ligase activity
Process: metabolic process; biosynthetic process; macromolecule metabolic process; cellular macromolecule metabolic process; phenylalanyl-trna aminoacylation; rna metabolic process; ncrna metabolic process; trna metabolic process; trna aminoacylation; trna aminoacylation for protein translation; macromolecule biosynthetic process; cellular macromolecule biosynthetic process; translation; trna processing

References
PMID 14574404, PMID 14702039, PMID 15489334, PMID 19608861, PMID 10329163, PMID 18611382, PMID 19549855